# Rhyncophylline
KEGG compound C09236
Also called: Rhynchophylline

Properties
  Formula: C22H28N2O4
  Exact mass: 384.2049
  Mol weight: 384.47

Cross-references
  CAS: 76-66-4
  PubChem: 11427
  ChEBI: 70069
  KNApSAcK: C00001764
  NIKKAJI: J9.110C
